Pathway figure: Copy Number Alterations as Novel Biomarkers and Therapeutic Targets in Colorectal Cancer
Paper: Copy Number Alterations as Novel Biomarkers and Therapeutic Targets in Colorectal Cancer. Elaine S. Tan, et al. Cancers (Basel). 2022 May;14(9):2223. PMC9101426, F2
Possible Homo sapiens genes, matched automatically to the figure's text: SMAD2, SMAD4, MYC, PIK3CA, MTOR, ERBB2, KRAS, HGF, GAB1, JAK1, STAT3

Caption: Pathway of molecular pathways affected by CNAs and associated response to therapies. Created with BioRender.com.
